Phospholipid metabolism in Vibrio vulnificus (strain CMCP6)

Class: Lipid metabolism

Member: Phosphate acyltransferase, gene plsX (VV1_3012), UniProt Q8D8G5, EC 2.3.1.274
  a fatty acyl-[ACP] + phosphate = an acyl phosphate + holo-[ACP] [RHEA:42292]
  Location: Cytoplasm
  Function: Catalyzes the reversible formation of acyl-phosphate (acyl-PO(4)) from acyl-[acyl-carrier-protein] (acyl-ACP). This enzyme utilizes acyl-ACP as fatty acyl donor, but not acyl-CoA.
  Evidence for the pathway: by sequence model
Member: Glycerol-3-phosphate acyltransferase, gene plsY (VV1_0626), UniProt P59257, EC 2.3.1.275
  an acyl phosphate + sn-glycerol 3-phosphate = a 1-acyl-sn-glycero-3-phosphate + phosphate [RHEA:34075]
  Location: Cell inner membrane; Multi-pass membrane protein
  Function: Catalyzes the transfer of an acyl group from acyl-phosphate (acyl-PO(4)) to glycerol-3-phosphate (G3P) to form lysophosphatidic acid (LPA). This enzyme utilizes acyl-phosphate as fatty acyl donor, but not acyl-CoA or acyl-ACP.
  Evidence for the pathway: by sequence model
